A drug

Properties
  Formula: C26H23Cl4N2O. Cl
  Exact mass: 554.0253
  Mol weight: 556.73

Efficacy
  Anti-infective (topical)

The drug described above: Sepazonium chloride (USAN/INN)
KEGG drug D05824

Cross-references
  CAS: 54143-54-3
  PubChem: 47207485
  LigandBox: D05824
  NIKKAJI: J244.930G
